FTSJ1 (FtsJ homolog 1 (E. coli))
Signalling relations curated in SPIKE. Organism: Homo sapiens.

- Interacts with: OPTN (IP) [PMID 17353931]; PSME3 (Y2H) [PMID 17145710]; NUTF2 (Y2H) [PMID 17145710, 17353931]; ZMPSTE24 (Y2H) [PMID 17145710, 17353931]; TMEM33 (Y2H) [PMID 17145710]; AIMP1 (Y2H) [PMID 17145710]; SARS1 (Y2H) [PMID 17145710]; AHSA1 (Y2H) [PMID 17145710, 17353931]; RHPN2 (Y2H) [PMID 17145710]; SRPRB (Y2H) [PMID 17145710]; CDKN2A (Y2H) [PMID 17145710, 17353931]; SGTA (Y2H) [PMID 17145710, 17353931]; DRG1 (Y2H) [PMID 17145710, 17353931]; SMS (Y2H) [PMID 17145710]; ZBP1 (IP) [PMID 17353931]; OXSR1 (Y2H) [PMID 17145710]; PTBP3 (Y2H) [PMID 17145710]; TACO1 (Y2H) [PMID 17145710, 17353931]; RAB11A (Y2H) [PMID 17145710, 17353931]; IGF2BP1 (Y2H) [PMID 17145710]; PTGES3 (Y2H) [PMID 17145710, 17353931]; TMED10 (IP) [PMID 17353931]; EML2 (IP) [PMID 17353931]; CACYBP (Y2H) [PMID 17145710, 17353931]; EIF3K (Y2H) [PMID 17145710, 17353931]
- Interacts with: WWC3 (Y2H) [PMID 17145710, 17353931]; RCC2 (Y2H) [PMID 17145710, 17353931]; LRRC59 (Y2H) [PMID 17145710, 17353931]; NASP (Y2H) [PMID 17145710]; NAP1L1 (Y2H) [PMID 17145710]; NEDD8 (Y2H) [PMID 17145710]; PEBP1 (Y2H) [PMID 17145710, 17353931]; P4HB (Y2H) [PMID 17145710]; ATP5MF (Y2H) [PMID 17145710, 17353931]; MIF (Y2H) [PMID 17145710, 17353931]; SLIRP (Y2H) [PMID 17145710, 17353931]; SIL1 (IP) [PMID 17353931]; TKT (Y2H) [PMID 17145710]; U2AF2 (Y2H) [PMID 17145710, 17353931]; TPM3 (Y2H) [PMID 17145710]; GDI1 (Y2H) [PMID 17145710, 17353931]; GCLM (Y2H) [PMID 17145710, 17353931]; ECHS1 (Y2H) [PMID 17145710]; PCNA (Y2H) [PMID 17145710]; GRSF1 (Y2H) [PMID 17145710]; ETFA (Y2H) [PMID 17145710]; PDIA2 (IP) [PMID 17353931]; SYTL2 (IP) [PMID 17353931]; SARS2 (IP) [PMID 17353931]; TAGLN2 (Y2H) [PMID 17145710, 17353931]
- Interacts with: YARS1 (Y2H) [PMID 17145710]; RUVBL1 (IP) [PMID 17353931]; MDN1 (Y2H) [PMID 17145710, 17353931]; EIF1B (Y2H) [PMID 17145710]; OSR1 (IP) [PMID 17353931]; XIRP2 (Y2H) [PMID 17145710]; FSCN1 (Y2H) [PMID 17145710, 17353931]; CNBP (Y2H) [PMID 17145710, 17353931]; CBR1 (Y2H) [PMID 17145710, 17353931]; PPIB (Y2H) [PMID 17145710, 17353931]; PPP2R2B (Y2H) [PMID 17145710]; PPP2R1A (Y2H) [PMID 17145710]; NUDT5 (Y2H) [PMID 17145710, 17353931]; PLS3 (Y2H) [PMID 17145710, 17353931]; PLD2 (Y2H) [PMID 17145710]; PIN1 (Y2H) [PMID 17145710]; SF3A3 (IP) [PMID 17353931]; MTPN (Y2H) [PMID 17145710]; PAICS (Y2H) [PMID 17145710, 17353931]; ACAT2 (Y2H) [PMID 17145710]; RPS3A (Y2H) [PMID 17145710, 17353931]; RPS9 (Y2H) [PMID 17145710]; RRM1 (Y2H) [PMID 17145710, 17353931]; HPRT1 (Y2H) [PMID 17145710, 17353931]; RPL26 (Y2H) [PMID 17145710]
- Interacts with: DNPH1 (Y2H) [PMID 17145710, 17353931]; RANBP1 (Y2H) [PMID 17145710]; RAP1A (Y2H) [PMID 17145710]; RBBP4 (Y2H) [PMID 17145710, 17353931]; IMPDH2 (IP) [PMID 17353931]; PRMT1 (Y2H) [PMID 17145710, 17353931]; HSPE1 (Y2H) [PMID 17145710]; PSMC1 (Y2H) [PMID 17145710]; PSMD3 (Y2H) [PMID 17145710]; PSMC6 (Y2H) [PMID 17145710, 17353931]; PSMD12 (Y2H) [PMID 17145710]; PSMA1 (Y2H) [PMID 17145710, 17353931]; PSMA3 (Y2H) [PMID 17145710, 17353931]; PSMB5 (Y2H) [PMID 17145710, 17353931]; PSMB3 (Y2H) [PMID 17145710]; PSMB1 (Y2H) [PMID 17145710, 17353931]; PSMA6 (Y2H) [PMID 17145710, 17353931]; RIDA (Y2H) [PMID 17145710, 17353931]; EEF1D (Y2H) [PMID 17145710, 17353931]; PHB2 (Y2H) [PMID 17145710]; CYCS (Y2H) [PMID 17145710, 17353931]; STOML2 (Y2H) [PMID 17145710]; APRT (Y2H) [PMID 17145710]; ANXA2 (Y2H) [PMID 17145710, 17353931]